Pathway: protoheme biosynthesis
Organism: Bacillus anthracis (strain CDC 684 / NRRL 3495)

Class: Porphyrin-containing compound metabolism

Member: Coproheme decarboxylase, gene chdC (BAMEG_5682), UniProt C3LFR7, EC 1.3.98.5
  Fe-coproporphyrin III + 2 H2O2 + 2 H(+) => heme b + 2 CO2 + 4 H2O [RHEA:56516]
  Fe-coproporphyrin III + H2O2 + H(+) => harderoheme III + CO2 + 2 H2O [RHEA:57940]
  harderoheme III + H2O2 + H(+) => heme b + CO2 + 2 H2O [RHEA:57944]
  Cofactors: Fe-coproporphyrin III
  Evidence for the pathway: by sequence model
